Relations of Homo sapiens WFDC12 in Comparative Toxicogenomics Database, through Pathway Commons
Gene-to-gene relations here were derived automatically, often by joining two papers through a shared chemical. They need not mean that one gene acts on the other.

WFDC12 is affected by 17beta-estradiol [PMID 31614463]; 2,3,7,8-tetrachlorodibenzodioxine [PMID 23152189]; Arsenic [PMID 32525701]; CGP 52608 [PMID 28238834]; Lactic Acid [PMID 30851411]; Resveratrol [PMID 23557933]; benzo[a]pyrene [PMID 27901495]; folic acid [PMID 21867686]; hydroquinone [PMID 31256213]; testosterone [PMID 33359661].
WFDC12 is in a complex with RORA.